Type: protein
Organism: Homo sapiens

Curated causal relations that act on it:
CUL2 (Cullin-2) destabilizes [this protein] by ubiquitination.
  Evidence (PMID 29367246; Homo sapiens, HEK-293 cell): Human Papillomavirus 16 E7 Stabilizes [this protein] Protein by Inhibiting Cullin 2-Dependent Protein Degradation Here, we report that the HPV oncoprotein E7 stabilizes the [this protein] (A3A) protein in human keratinocytes by inhibiting ubiquitin-dependent protein degradation in a cullin-dependent manner.

Regulated entity: APOBEC3A
Identifier: P31941
Protein name: DNA dC->dU-editing enzyme APOBEC-3A